# single Ig IL-1R-related molecule
KEGG ortholog K05169
Symbol: SIGIRR

## Functional classification
  KEGG Orthology (KO) > Brite Hierarchies > Protein families: signaling and cellular processes > Cytokine receptors
  Cytokine receptors > Interleukin receptor families > IL1 receptor family

## Genes in model organisms
  Homo sapiens (human): SIGIRR
  Mus musculus (house mouse): Sigirr
  Rattus norvegicus (rat): Sigirr
  Danio rerio (zebrafish): sigirr

## References
  O'Neill LA. The interleukin-1 receptor/Toll-like receptor superfamily: 10 years of progress. Immunol Rev 226:10-8 (2008) PMID:19161412
